UGT1A8 (Homo sapiens): relations recorded in HumanCyc
Pathway Commons derived these pairs by rule from the database's reactions. Any PMIDs belong to those reactions, and may not test the pair.

UGT1A8 catalyses a step that follows the step catalysed by SLC35D1 [PMID 8687483, 11322953, 16258079, 17875670]; UGDH [PMID 17875670].
UGT1A8 catalyses a step that precedes the step catalysed by NME1 [PMID 9924799, 17875670]; NME2 [PMID 9924799, 17875670]; NME2P1 [PMID 17875670]; NME3 [PMID 17875670]; NME4 [PMID 9098850, 17875670]; NME5 [PMID 17875670]; NME6 [PMID 17875670]; NME7 [PMID 17875670]; RRM1 [PMID 16376858, 17875670]; RRM2 [PMID 16376858, 17875670]; RRM2B [PMID 17875670].